sphingomyelin deacylase
Rhea reaction RHEA:30911

Enzyme classification: EC 3.5.1.109, sphingomyelin deacylase
Equation: a sphingomyelin + H2O = sphing-4-enine-phosphocholine + a carboxylate
Left side:
- a sphingomyelin [sphingomyelin d18:1]: CHEBI:17636; formula C24H48N2O6PR, charge 0; SMILES *C(=O)N[C@@H](COP(=O)([O-])OCC[N+](C)(C)C)[C@H](O)/C=C/CCCCCCCCCCCCC
- H2O [water]: CHEBI:15377; formula H2O, charge 0; SMILES O
Right side:
- sphing-4-enine-phosphocholine [sphingosine-1-phosphocholine(1+)]: CHEBI:58906; formula C23H50N2O5P, charge 1; SMILES CCCCCCCCCCCCC/C=C/[C@@H](O)[C@@H]([NH3+])COP(=O)([O-])OCC[N+](C)(C)C
- a carboxylate [carboxylic acid anion]: CHEBI:29067; formula CO2R, charge -1; SMILES [1*]C(=O)[O-]
Reaction SMILES (left to right): *C(=O)N[C@@H](COP(=O)([O-])OCC[N+](C)(C)C)[C@H](O)/C=C/CCCCCCCCCCCCC.[H]O[H]>>CCCCCCCCCCCCC/C=C/[C@@H](O)[C@@H]([NH3+])COP(=O)([O-])OCC[N+](C)(C)C.[1*]C(=O)[O-]
Status: approved, chemically balanced.
Cross-references: MetaCyc RXN-12339

Literature: PMID:10951276, PMID:10970788
